Complex: SCF E3 ubiquitin ligase complex, FBXO8 variant
Organism: Homo sapiens
Complex Portal accession: CPX-7921
Also called: SCF-FBXO8 complex; CRL1-FBXO8 complex; SCF-FBX8 complex
Assembly: Heterotetramer

E3 ubiquitin ligase which catalyzes the transfer of ubiquitin from an E2 enzyme to a substrate bound to a substrate receptor by promoting the formation of an isopeptide bond between the Ub carboxy-terminus and specific lysine side chains on the substrate. SCF-FBXO8 target proteins include the Pi class phase II metabolizing enzyme glutathione S-transferase P1 (P09211) and the ADP-ribosylation factor, ARF6 (P62330) which regulates membrane remodeling at cell peripheries.

Properties: The cullin protein (CUL1) acts as an assembly factor that provides a scaffold for assembly of a RING box-domain protein (RBX1), the adaptor protein (SKP1) and a substrate receptor. CUL1 consists of an N-terminal helical region that adopts a long stalk-like structure and binds the SKP1-F box protein, and a C-terminal globular domain that binds RBX1. CUL1 binds the SKP1-F box protein complex through the N-terminal portion of its first cullin repeat interacting with both SKP1 and the F-box motif

Gene Ontology: SCF ubiquitin ligase complex (GO:0019005); SCF-dependent proteasomal ubiquitin-dependent protein catabolic process (GO:0031146); ubiquitin binding (GO:0043130); ubiquitin protein ligase activity (GO:0061630)

Components:
1. RBX1 (E3 ubiquitin-protein ligase RBX1, UniProt P62877), 1 copy
2. SKP1 (S-phase kinase-associated protein 1, UniProt P63208), 1 copy
3. CUL1 (Cullin-1, UniProt Q13616), 1 copy
4. FBXO8 (F-box only protein 8, UniProt Q9NRD0), 1 copy

EC: 2.3.2.32
PDB structures: 1LDJ
Evidence: biological system reconstruction evidence based on inference from background scientific knowledge used in manual assertion (ECO:0005547)
References: PMID 34445249, PMID 31024008, PMID 18094045, PMID 15520277